Organism: Geobacillus sp. (strain WCH70)

Member: Cyclic pyranopterin monophosphate synthase, gene moaC (GWCH70_0223), UniProt C5D4E6, EC 4.6.1.17
  (8S)-3',8-cyclo-7,8-dihydroguanosine 5'-triphosphate = cyclic pyranopterin phosphate + diphosphate [RHEA:49580]
  Function: Catalyzes the conversion of (8S)-3',8-cyclo-7,8-dihydroguanosine 5'-triphosphate to cyclic pyranopterin monophosphate (cPMP).
  Evidence for the pathway: by sequence model

Pathway: molybdopterin biosynthesis (cofactor biosynthesis) in Geobacillus sp. (strain WCH70).
